Adenosylcobalamin biosynthesis in Fervidobacterium nodosum (strain ATCC 35602 / DSM 5306 / Rt17-B1)

Class: Cofactor biosynthesis

Sub-pathway: adenosylcobalamin from cob(II)yrinate a,c-diamide
Step 7 of 7: Adenosylcobinamide-GDP ribazoletransferase, gene cobS (Fnod_1368), UniProt A7HMT2, EC 2.7.8.26
  alpha-ribazole + adenosylcob(III)inamide-GDP = adenosylcob(III)alamin + GMP + H(+) [RHEA:16049]
  alpha-ribazole 5'-phosphate + adenosylcob(III)inamide-GDP = adenosylcob(III)alamin 5'-phosphate + GMP + H(+) [RHEA:23560]
  Cofactors: Mg(2+)
  Location: Cell inner membrane; Multi-pass membrane protein
  Evidence for the pathway: by sequence model
